Organism: Rattus norvegicus
Source: PhosphoSitePlus regulatory sites

Modified sites with a known effect (1):
- S215 phosphorylation: EPLAVVGsPYWMAPE | domain PK_Tyr_Ser-Thr | function: enzymatic activity, induced | note: in vitro assay | PMID 10207045

Protein: Tesk1 (testis associated actin remodelling kinase 1)
Protein type: EC 2.7.12.1; KINASE; Kinase, protein; Protein kinase, Ser/Thr (non-receptor); Protein kinase, TKL; Protein kinase, dual-specificity (non-receptor)
UniProt: Q63572
